MNXR157903: Glycerol-3-phosphateacyltransferase(C18:2)

Reaction: Lysophosphatidic acid(plasmodium,C18:2) (MNXM1092559) + CoA (MNXM727276) = sn-glycerol 3-phosphate (MNXM66) + (9Z,12Z)-octadecadienoyl-CoA (MNXM735506)
Not balanced or not checked.
Compounds:
- Lysophosphatidic acid(plasmodium,C18:2) (MNXM1092559; biggM:alpa_pf_18_2)
- CoA (MNXM727276; chebi:57287), C21H32N7O16P3S, charge -4, SMILES CC(C)(COP(=O)([O-])OP(=O)([O-])OC[C@H]1O[C@@H](N2C=NC3=C2N=CN=C3N)[C@H](O)[C@@H]1OP(=O)([O-])[O-])[C@@H](O)C(=O)NCCC(=O)NCCS
- sn-glycerol 3-phosphate (MNXM66; chebi:57597), C3H7O6P, charge -2, SMILES O=P([O-])([O-])OC[C@H](O)CO
- (9Z,12Z)-octadecadienoyl-CoA (MNXM735506; chebi:57383), C39H62N7O17P3S, charge -4, SMILES CCCCC/C=C\C/C=C\CCCCCCCC(=O)SCCNC(=O)CCNC(=O)[C@H](O)C(C)(C)COP(=O)([O-])OP(=O)([O-])OC[C@H]1O[C@@H](N2C=NC3=C2N=CN=C3N)[C@H](O)[C@@H]1OP(=O)([O-])[O-]

The same reaction in each source database:
- BiGG GPAM_pf_18_2 (Glycerol-3-phosphateacyltransferase(C18:2)): Coenzyme A + Lysophosphatidic acid(plasmodium,C18:2) = Glycerol 3-phosphate + Linoleic coenzyme A
